Isoleucine biosynthesis

Source: MetaCrop pathway diagram (crop plants)
Compartment: plastid

Processes:
1. L-threonine => NH3 + 2-oxobutanoate
   catalysed by: threonine ammonia-lyase (EC 4.3.1.19)
2. pyruvate + 2-oxobutanoate => CO2 + (S)-2-aceto-2-hydroxybutanoate
   catalysed by: acetolactate synthase (EC 2.2.1.6)
3. NADPH + (S)-2-aceto-2-hydroxybutanoate => NADP+ + (R)-2,3-dihydroxy-3-methylvalerate
   catalysed by: ketol-acid reductoisomerase (NADP(+)) (EC 1.1.1.86)
4. (R)-2,3-dihydroxy-3-methylvalerate => 2-oxo-3-methylvalerate
   catalysed by: dihydroxy-acid dehydratase (EC 4.2.1.9)
5. L-glutamate + 2-oxo-3-methylvalerate <=> 2-oxoglutarate + L-isoleucine
   catalysed by: branched-chain-amino-acid transaminase (EC 2.6.1.42)
